4-(5-benzo(1,3)dioxol-5-yl-4-pyridin-2-yl-1H-imidazol-2-yl)benzamide (part 61 of 119)
Homo sapiens, Comparative Toxicogenomics Database, MeSH C459179

- [NOG protein co-treated with Valproic Acid co-treated with dorsomorphin co-treated with 4-(5-benzo(1,3)dioxol-5-yl-4-pyridin-2-yl-1H-imidazol-2-yl)benzamide] results in increased expression of LPAR3 mRNA (PMID 27188386)
- [NOG protein co-treated with Phenylmercuric Acetate co-treated with dorsomorphin co-treated with 4-(5-benzo(1,3)dioxol-5-yl-4-pyridin-2-yl-1H-imidazol-2-yl)benzamide] results in decreased expression of LPAR4 mRNA (PMID 27188386)
- [NOG protein co-treated with trichostatin A co-treated with dorsomorphin co-treated with 4-(5-benzo(1,3)dioxol-5-yl-4-pyridin-2-yl-1H-imidazol-2-yl)benzamide] results in decreased expression of LPAR4 mRNA (PMID 27188386)
- [NOG protein co-treated with Valproic Acid co-treated with dorsomorphin co-treated with 4-(5-benzo(1,3)dioxol-5-yl-4-pyridin-2-yl-1H-imidazol-2-yl)benzamide] results in decreased expression of LPAR4 mRNA (PMID 27188386)
- [NOG protein co-treated with Valproic Acid co-treated with dorsomorphin co-treated with 4-(5-benzo(1,3)dioxol-5-yl-4-pyridin-2-yl-1H-imidazol-2-yl)benzamide] results in increased expression of LPAR5 mRNA (PMID 27188386)
- [NOG protein co-treated with Panobinostat co-treated with dorsomorphin co-treated with 4-(5-benzo(1,3)dioxol-5-yl-4-pyridin-2-yl-1H-imidazol-2-yl)benzamide] results in increased expression of LPAR6 mRNA (PMID 27188386)
- [NOG protein co-treated with Phenylmercuric Acetate co-treated with dorsomorphin co-treated with 4-(5-benzo(1,3)dioxol-5-yl-4-pyridin-2-yl-1H-imidazol-2-yl)benzamide] results in increased expression of LPAR6 mRNA (PMID 27188386)
- [NOG protein co-treated with trichostatin A co-treated with dorsomorphin co-treated with 4-(5-benzo(1,3)dioxol-5-yl-4-pyridin-2-yl-1H-imidazol-2-yl)benzamide] results in increased expression of LPAR6 mRNA (PMID 27188386)
- [NOG protein co-treated with Vorinostat co-treated with dorsomorphin co-treated with 4-(5-benzo(1,3)dioxol-5-yl-4-pyridin-2-yl-1H-imidazol-2-yl)benzamide] results in increased expression of LPAR6 mRNA (PMID 27188386)
- [NOG protein co-treated with trichostatin A co-treated with dorsomorphin co-treated with 4-(5-benzo(1,3)dioxol-5-yl-4-pyridin-2-yl-1H-imidazol-2-yl)benzamide] results in increased expression of LPCAT1 mRNA (PMID 27188386)
- [NOG protein co-treated with Valproic Acid co-treated with dorsomorphin co-treated with 4-(5-benzo(1,3)dioxol-5-yl-4-pyridin-2-yl-1H-imidazol-2-yl)benzamide] results in increased expression of LPCAT2 mRNA (PMID 27188386)
- [NOG protein co-treated with entinostat co-treated with dorsomorphin co-treated with 4-(5-benzo(1,3)dioxol-5-yl-4-pyridin-2-yl-1H-imidazol-2-yl)benzamide] results in decreased expression of LPCAT4 mRNA (PMID 27188386)
- [NOG protein co-treated with Valproic Acid co-treated with dorsomorphin co-treated with 4-(5-benzo(1,3)dioxol-5-yl-4-pyridin-2-yl-1H-imidazol-2-yl)benzamide] results in decreased expression of LPCAT4 mRNA (PMID 27188386)
- [NOG protein co-treated with entinostat co-treated with dorsomorphin co-treated with 4-(5-benzo(1,3)dioxol-5-yl-4-pyridin-2-yl-1H-imidazol-2-yl)benzamide] results in increased expression of LPGAT1 mRNA (PMID 27188386)
- [NOG protein co-treated with methylmercuric chloride co-treated with dorsomorphin co-treated with 4-(5-benzo(1,3)dioxol-5-yl-4-pyridin-2-yl-1H-imidazol-2-yl)benzamide] results in decreased expression of LPGAT1 mRNA (PMID 27188386)
- [NOG protein co-treated with Valproic Acid co-treated with dorsomorphin co-treated with 4-(5-benzo(1,3)dioxol-5-yl-4-pyridin-2-yl-1H-imidazol-2-yl)benzamide] results in increased expression of LPGAT1 mRNA (PMID 27188386)
- [NOG protein co-treated with Vorinostat co-treated with dorsomorphin co-treated with 4-(5-benzo(1,3)dioxol-5-yl-4-pyridin-2-yl-1H-imidazol-2-yl)benzamide] results in increased expression of LPGAT1 mRNA (PMID 27188386)
- [NOG protein co-treated with entinostat co-treated with dorsomorphin co-treated with 4-(5-benzo(1,3)dioxol-5-yl-4-pyridin-2-yl-1H-imidazol-2-yl)benzamide] results in decreased expression of LPIN1 mRNA (PMID 27188386)
- [NOG protein co-treated with Valproic Acid co-treated with dorsomorphin co-treated with 4-(5-benzo(1,3)dioxol-5-yl-4-pyridin-2-yl-1H-imidazol-2-yl)benzamide] results in decreased expression of LPL mRNA (PMID 27188386)
- [NOG protein co-treated with Phenylmercuric Acetate co-treated with dorsomorphin co-treated with 4-(5-benzo(1,3)dioxol-5-yl-4-pyridin-2-yl-1H-imidazol-2-yl)benzamide] results in increased expression of LPP mRNA (PMID 27188386)
- [NOG protein co-treated with trichostatin A co-treated with dorsomorphin co-treated with 4-(5-benzo(1,3)dioxol-5-yl-4-pyridin-2-yl-1H-imidazol-2-yl)benzamide] results in increased expression of LPP mRNA (PMID 27188386)
- [NOG protein co-treated with Valproic Acid co-treated with dorsomorphin co-treated with 4-(5-benzo(1,3)dioxol-5-yl-4-pyridin-2-yl-1H-imidazol-2-yl)benzamide] results in increased expression of LPP mRNA (PMID 27188386)
- [NOG protein co-treated with Phenylmercuric Acetate co-treated with dorsomorphin co-treated with 4-(5-benzo(1,3)dioxol-5-yl-4-pyridin-2-yl-1H-imidazol-2-yl)benzamide] results in decreased expression of LRAT mRNA (PMID 27188386)
- [NOG protein co-treated with entinostat co-treated with dorsomorphin co-treated with 4-(5-benzo(1,3)dioxol-5-yl-4-pyridin-2-yl-1H-imidazol-2-yl)benzamide] results in decreased expression of LRATD1 mRNA (PMID 27188386)
- [NOG protein co-treated with Phenylmercuric Acetate co-treated with dorsomorphin co-treated with 4-(5-benzo(1,3)dioxol-5-yl-4-pyridin-2-yl-1H-imidazol-2-yl)benzamide] results in increased expression of LRATD1 mRNA (PMID 27188386)
- [NOG protein co-treated with trichostatin A co-treated with dorsomorphin co-treated with 4-(5-benzo(1,3)dioxol-5-yl-4-pyridin-2-yl-1H-imidazol-2-yl)benzamide] results in decreased expression of LRATD2 mRNA (PMID 27188386)
- [NOG protein co-treated with Phenylmercuric Acetate co-treated with dorsomorphin co-treated with 4-(5-benzo(1,3)dioxol-5-yl-4-pyridin-2-yl-1H-imidazol-2-yl)benzamide] results in increased expression of LRCH1 mRNA (PMID 27188386)
- [NOG protein co-treated with trichostatin A co-treated with dorsomorphin co-treated with 4-(5-benzo(1,3)dioxol-5-yl-4-pyridin-2-yl-1H-imidazol-2-yl)benzamide] results in increased expression of LRCH1 mRNA (PMID 27188386)
- [NOG protein co-treated with Valproic Acid co-treated with dorsomorphin co-treated with 4-(5-benzo(1,3)dioxol-5-yl-4-pyridin-2-yl-1H-imidazol-2-yl)benzamide] results in increased expression of LRCH1 mRNA (PMID 27188386)
- [NOG protein co-treated with Valproic Acid co-treated with dorsomorphin co-treated with 4-(5-benzo(1,3)dioxol-5-yl-4-pyridin-2-yl-1H-imidazol-2-yl)benzamide] results in increased expression of LRFN1 mRNA (PMID 27188386)
- [NOG protein co-treated with Vorinostat co-treated with dorsomorphin co-treated with 4-(5-benzo(1,3)dioxol-5-yl-4-pyridin-2-yl-1H-imidazol-2-yl)benzamide] results in increased expression of LRFN5 mRNA (PMID 27188386)
- [NOG protein co-treated with Panobinostat co-treated with dorsomorphin co-treated with 4-(5-benzo(1,3)dioxol-5-yl-4-pyridin-2-yl-1H-imidazol-2-yl)benzamide] results in decreased expression of LRIG1 mRNA (PMID 27188386)
- [NOG protein co-treated with Phenylmercuric Acetate co-treated with dorsomorphin co-treated with 4-(5-benzo(1,3)dioxol-5-yl-4-pyridin-2-yl-1H-imidazol-2-yl)benzamide] results in decreased expression of LRIG1 mRNA (PMID 27188386)
- [NOG protein co-treated with trichostatin A co-treated with dorsomorphin co-treated with 4-(5-benzo(1,3)dioxol-5-yl-4-pyridin-2-yl-1H-imidazol-2-yl)benzamide] results in decreased expression of LRIG1 mRNA (PMID 27188386)
- [NOG protein co-treated with Valproic Acid co-treated with dorsomorphin co-treated with 4-(5-benzo(1,3)dioxol-5-yl-4-pyridin-2-yl-1H-imidazol-2-yl)benzamide] results in decreased expression of LRIG1 mRNA (PMID 27188386)
- [NOG protein co-treated with Vorinostat co-treated with dorsomorphin co-treated with 4-(5-benzo(1,3)dioxol-5-yl-4-pyridin-2-yl-1H-imidazol-2-yl)benzamide] results in decreased expression of LRIG1 mRNA (PMID 27188386)
- [NOG protein co-treated with trichostatin A co-treated with dorsomorphin co-treated with 4-(5-benzo(1,3)dioxol-5-yl-4-pyridin-2-yl-1H-imidazol-2-yl)benzamide] results in decreased expression of LRIG3 mRNA (PMID 27188386)
- [NOG protein co-treated with Valproic Acid co-treated with dorsomorphin co-treated with 4-(5-benzo(1,3)dioxol-5-yl-4-pyridin-2-yl-1H-imidazol-2-yl)benzamide] results in decreased expression of LRIG3 mRNA (PMID 27188386)
- [NOG protein co-treated with mercuric bromide co-treated with dorsomorphin co-treated with 4-(5-benzo(1,3)dioxol-5-yl-4-pyridin-2-yl-1H-imidazol-2-yl)benzamide] results in increased expression of LRP10 mRNA (PMID 27188386)
- [NOG protein co-treated with Phenylmercuric Acetate co-treated with dorsomorphin co-treated with 4-(5-benzo(1,3)dioxol-5-yl-4-pyridin-2-yl-1H-imidazol-2-yl)benzamide] results in increased expression of LRP10 mRNA (PMID 27188386)
- [NOG protein co-treated with trichostatin A co-treated with dorsomorphin co-treated with 4-(5-benzo(1,3)dioxol-5-yl-4-pyridin-2-yl-1H-imidazol-2-yl)benzamide] results in increased expression of LRP10 mRNA (PMID 27188386)
- [NOG protein co-treated with Valproic Acid co-treated with dorsomorphin co-treated with 4-(5-benzo(1,3)dioxol-5-yl-4-pyridin-2-yl-1H-imidazol-2-yl)benzamide] results in increased expression of LRP10 mRNA (PMID 27188386)
- [NOG protein co-treated with Phenylmercuric Acetate co-treated with dorsomorphin co-treated with 4-(5-benzo(1,3)dioxol-5-yl-4-pyridin-2-yl-1H-imidazol-2-yl)benzamide] results in increased expression of LRP11 mRNA (PMID 27188386)
- [NOG protein co-treated with Valproic Acid co-treated with dorsomorphin co-treated with 4-(5-benzo(1,3)dioxol-5-yl-4-pyridin-2-yl-1H-imidazol-2-yl)benzamide] results in increased expression of LRP11 mRNA (PMID 27188386)
- [NOG protein co-treated with entinostat co-treated with dorsomorphin co-treated with 4-(5-benzo(1,3)dioxol-5-yl-4-pyridin-2-yl-1H-imidazol-2-yl)benzamide] results in decreased expression of LRP12 mRNA (PMID 27188386)
- [NOG protein co-treated with Panobinostat co-treated with dorsomorphin co-treated with 4-(5-benzo(1,3)dioxol-5-yl-4-pyridin-2-yl-1H-imidazol-2-yl)benzamide] results in decreased expression of LRP12 mRNA (PMID 27188386)
- [NOG protein co-treated with trichostatin A co-treated with dorsomorphin co-treated with 4-(5-benzo(1,3)dioxol-5-yl-4-pyridin-2-yl-1H-imidazol-2-yl)benzamide] results in decreased expression of LRP12 mRNA (PMID 27188386)
- [NOG protein co-treated with entinostat co-treated with dorsomorphin co-treated with 4-(5-benzo(1,3)dioxol-5-yl-4-pyridin-2-yl-1H-imidazol-2-yl)benzamide] results in decreased expression of LRP2 mRNA (PMID 27188386)
- [NOG protein co-treated with Panobinostat co-treated with dorsomorphin co-treated with 4-(5-benzo(1,3)dioxol-5-yl-4-pyridin-2-yl-1H-imidazol-2-yl)benzamide] results in decreased expression of LRP2 mRNA (PMID 27188386)
- [NOG protein co-treated with trichostatin A co-treated with dorsomorphin co-treated with 4-(5-benzo(1,3)dioxol-5-yl-4-pyridin-2-yl-1H-imidazol-2-yl)benzamide] results in decreased expression of LRP2 mRNA (PMID 27188386)
- [NOG protein co-treated with Vorinostat co-treated with dorsomorphin co-treated with 4-(5-benzo(1,3)dioxol-5-yl-4-pyridin-2-yl-1H-imidazol-2-yl)benzamide] results in decreased expression of LRP2 mRNA (PMID 27188386)
- [NOG protein co-treated with trichostatin A co-treated with dorsomorphin co-treated with 4-(5-benzo(1,3)dioxol-5-yl-4-pyridin-2-yl-1H-imidazol-2-yl)benzamide] results in increased expression of LRP4 mRNA (PMID 27188386)
- [NOG protein co-treated with Valproic Acid co-treated with dorsomorphin co-treated with 4-(5-benzo(1,3)dioxol-5-yl-4-pyridin-2-yl-1H-imidazol-2-yl)benzamide] results in increased expression of LRP4 mRNA (PMID 27188386)
- [NOG protein co-treated with Vorinostat co-treated with dorsomorphin co-treated with 4-(5-benzo(1,3)dioxol-5-yl-4-pyridin-2-yl-1H-imidazol-2-yl)benzamide] results in increased expression of LRP4 mRNA (PMID 27188386)
- [NOG protein co-treated with Phenylmercuric Acetate co-treated with dorsomorphin co-treated with 4-(5-benzo(1,3)dioxol-5-yl-4-pyridin-2-yl-1H-imidazol-2-yl)benzamide] results in decreased expression of LRP6 mRNA (PMID 27188386)
- [NOG protein co-treated with trichostatin A co-treated with dorsomorphin co-treated with 4-(5-benzo(1,3)dioxol-5-yl-4-pyridin-2-yl-1H-imidazol-2-yl)benzamide] results in decreased expression of LRP6 mRNA (PMID 27188386)
- [NOG protein co-treated with methylmercuric chloride co-treated with dorsomorphin co-treated with 4-(5-benzo(1,3)dioxol-5-yl-4-pyridin-2-yl-1H-imidazol-2-yl)benzamide] results in increased expression of LRP8 mRNA (PMID 27188386)
- [NOG protein co-treated with Panobinostat co-treated with dorsomorphin co-treated with 4-(5-benzo(1,3)dioxol-5-yl-4-pyridin-2-yl-1H-imidazol-2-yl)benzamide] results in decreased expression of LRP8 mRNA (PMID 27188386)
- [NOG protein co-treated with Phenylmercuric Acetate co-treated with dorsomorphin co-treated with 4-(5-benzo(1,3)dioxol-5-yl-4-pyridin-2-yl-1H-imidazol-2-yl)benzamide] results in decreased expression of LRP8 mRNA (PMID 27188386)
- [NOG protein co-treated with Valproic Acid co-treated with dorsomorphin co-treated with 4-(5-benzo(1,3)dioxol-5-yl-4-pyridin-2-yl-1H-imidazol-2-yl)benzamide] results in decreased expression of LRP8 mRNA (PMID 27188386)
- [NOG protein co-treated with Valproic Acid co-treated with dorsomorphin co-treated with 4-(5-benzo(1,3)dioxol-5-yl-4-pyridin-2-yl-1H-imidazol-2-yl)benzamide] results in decreased expression of LRPAP1 mRNA (PMID 27188386)
- [NOG protein co-treated with Valproic Acid co-treated with dorsomorphin co-treated with 4-(5-benzo(1,3)dioxol-5-yl-4-pyridin-2-yl-1H-imidazol-2-yl)benzamide] results in increased expression of LRPPRC mRNA (PMID 27188386)
- [NOG protein co-treated with Valproic Acid co-treated with dorsomorphin co-treated with 4-(5-benzo(1,3)dioxol-5-yl-4-pyridin-2-yl-1H-imidazol-2-yl)benzamide] results in increased expression of LRRC1 mRNA (PMID 27188386)
- [NOG protein co-treated with Valproic Acid co-treated with dorsomorphin co-treated with 4-(5-benzo(1,3)dioxol-5-yl-4-pyridin-2-yl-1H-imidazol-2-yl)benzamide] results in increased expression of LRRC10B mRNA (PMID 27188386)
- [NOG protein co-treated with entinostat co-treated with dorsomorphin co-treated with 4-(5-benzo(1,3)dioxol-5-yl-4-pyridin-2-yl-1H-imidazol-2-yl)benzamide] results in increased expression of LRRC17 mRNA (PMID 27188386)
- [NOG protein co-treated with Panobinostat co-treated with dorsomorphin co-treated with 4-(5-benzo(1,3)dioxol-5-yl-4-pyridin-2-yl-1H-imidazol-2-yl)benzamide] results in increased expression of LRRC17 mRNA (PMID 27188386)
- [NOG protein co-treated with trichostatin A co-treated with dorsomorphin co-treated with 4-(5-benzo(1,3)dioxol-5-yl-4-pyridin-2-yl-1H-imidazol-2-yl)benzamide] results in increased expression of LRRC17 mRNA (PMID 27188386)
- [NOG protein co-treated with Valproic Acid co-treated with dorsomorphin co-treated with 4-(5-benzo(1,3)dioxol-5-yl-4-pyridin-2-yl-1H-imidazol-2-yl)benzamide] results in increased expression of LRRC17 mRNA (PMID 27188386)
- [NOG protein co-treated with Phenylmercuric Acetate co-treated with dorsomorphin co-treated with 4-(5-benzo(1,3)dioxol-5-yl-4-pyridin-2-yl-1H-imidazol-2-yl)benzamide] results in decreased expression of LRRC20 mRNA (PMID 27188386)
- [NOG protein co-treated with Phenylmercuric Acetate co-treated with dorsomorphin co-treated with 4-(5-benzo(1,3)dioxol-5-yl-4-pyridin-2-yl-1H-imidazol-2-yl)benzamide] results in increased expression of LRRC28 mRNA (PMID 27188386)
- [NOG protein co-treated with mercuric bromide co-treated with dorsomorphin co-treated with 4-(5-benzo(1,3)dioxol-5-yl-4-pyridin-2-yl-1H-imidazol-2-yl)benzamide] results in decreased expression of LRRC34 mRNA (PMID 27188386)
- [NOG protein co-treated with p-Chloromercuribenzoic Acid co-treated with dorsomorphin co-treated with 4-(5-benzo(1,3)dioxol-5-yl-4-pyridin-2-yl-1H-imidazol-2-yl)benzamide] results in decreased expression of LRRC34 mRNA (PMID 27188386)
- [NOG protein co-treated with Phenylmercuric Acetate co-treated with dorsomorphin co-treated with 4-(5-benzo(1,3)dioxol-5-yl-4-pyridin-2-yl-1H-imidazol-2-yl)benzamide] results in decreased expression of LRRC34 mRNA (PMID 27188386)
- [NOG protein co-treated with trichostatin A co-treated with dorsomorphin co-treated with 4-(5-benzo(1,3)dioxol-5-yl-4-pyridin-2-yl-1H-imidazol-2-yl)benzamide] results in decreased expression of LRRC34 mRNA (PMID 27188386)
- [NOG protein co-treated with Valproic Acid co-treated with dorsomorphin co-treated with 4-(5-benzo(1,3)dioxol-5-yl-4-pyridin-2-yl-1H-imidazol-2-yl)benzamide] results in decreased expression of LRRC34 mRNA (PMID 27188386)
- [NOG protein co-treated with Valproic Acid co-treated with dorsomorphin co-treated with 4-(5-benzo(1,3)dioxol-5-yl-4-pyridin-2-yl-1H-imidazol-2-yl)benzamide] results in decreased expression of LRRC37A4P mRNA (PMID 27188386)
- [NOG protein co-treated with Valproic Acid co-treated with dorsomorphin co-treated with 4-(5-benzo(1,3)dioxol-5-yl-4-pyridin-2-yl-1H-imidazol-2-yl)benzamide] results in decreased expression of LRRC37BP1 mRNA (PMID 27188386)
- [NOG protein co-treated with entinostat co-treated with dorsomorphin co-treated with 4-(5-benzo(1,3)dioxol-5-yl-4-pyridin-2-yl-1H-imidazol-2-yl)benzamide] results in decreased expression of LRRC3B mRNA (PMID 27188386)
- [NOG protein co-treated with mercuric bromide co-treated with dorsomorphin co-treated with 4-(5-benzo(1,3)dioxol-5-yl-4-pyridin-2-yl-1H-imidazol-2-yl)benzamide] results in decreased expression of LRRC3B mRNA (PMID 27188386)
- [NOG protein co-treated with Panobinostat co-treated with dorsomorphin co-treated with 4-(5-benzo(1,3)dioxol-5-yl-4-pyridin-2-yl-1H-imidazol-2-yl)benzamide] results in decreased expression of LRRC3B mRNA (PMID 27188386)
- [NOG protein co-treated with p-Chloromercuribenzoic Acid co-treated with dorsomorphin co-treated with 4-(5-benzo(1,3)dioxol-5-yl-4-pyridin-2-yl-1H-imidazol-2-yl)benzamide] results in decreased expression of LRRC3B mRNA (PMID 27188386)
- [NOG protein co-treated with Phenylmercuric Acetate co-treated with dorsomorphin co-treated with 4-(5-benzo(1,3)dioxol-5-yl-4-pyridin-2-yl-1H-imidazol-2-yl)benzamide] results in decreased expression of LRRC3B mRNA (PMID 27188386)
- [NOG protein co-treated with trichostatin A co-treated with dorsomorphin co-treated with 4-(5-benzo(1,3)dioxol-5-yl-4-pyridin-2-yl-1H-imidazol-2-yl)benzamide] results in decreased expression of LRRC3B mRNA (PMID 27188386)
- [NOG protein co-treated with Valproic Acid co-treated with dorsomorphin co-treated with 4-(5-benzo(1,3)dioxol-5-yl-4-pyridin-2-yl-1H-imidazol-2-yl)benzamide] results in decreased expression of LRRC3B mRNA (PMID 27188386)
- [NOG protein co-treated with Vorinostat co-treated with dorsomorphin co-treated with 4-(5-benzo(1,3)dioxol-5-yl-4-pyridin-2-yl-1H-imidazol-2-yl)benzamide] results in decreased expression of LRRC3B mRNA (PMID 27188386)
- [NOG protein co-treated with entinostat co-treated with dorsomorphin co-treated with 4-(5-benzo(1,3)dioxol-5-yl-4-pyridin-2-yl-1H-imidazol-2-yl)benzamide] results in decreased expression of LRRC4 mRNA (PMID 27188386)
- [NOG protein co-treated with trichostatin A co-treated with dorsomorphin co-treated with 4-(5-benzo(1,3)dioxol-5-yl-4-pyridin-2-yl-1H-imidazol-2-yl)benzamide] results in decreased expression of LRRC4 mRNA (PMID 27188386)
- [NOG protein co-treated with Valproic Acid co-treated with dorsomorphin co-treated with 4-(5-benzo(1,3)dioxol-5-yl-4-pyridin-2-yl-1H-imidazol-2-yl)benzamide] results in decreased expression of LRRC4 mRNA (PMID 27188386)
- [NOG protein co-treated with trichostatin A co-treated with dorsomorphin co-treated with 4-(5-benzo(1,3)dioxol-5-yl-4-pyridin-2-yl-1H-imidazol-2-yl)benzamide] results in decreased expression of LRRC49 mRNA (PMID 27188386)
- [NOG protein co-treated with Phenylmercuric Acetate co-treated with dorsomorphin co-treated with 4-(5-benzo(1,3)dioxol-5-yl-4-pyridin-2-yl-1H-imidazol-2-yl)benzamide] results in decreased expression of LRRC4C mRNA (PMID 27188386)
- [NOG protein co-treated with trichostatin A co-treated with dorsomorphin co-treated with 4-(5-benzo(1,3)dioxol-5-yl-4-pyridin-2-yl-1H-imidazol-2-yl)benzamide] results in increased expression of LRRC4C mRNA (PMID 27188386)
- [NOG protein co-treated with Valproic Acid co-treated with dorsomorphin co-treated with 4-(5-benzo(1,3)dioxol-5-yl-4-pyridin-2-yl-1H-imidazol-2-yl)benzamide] results in increased expression of LRRC4C mRNA (PMID 27188386)
- [NOG protein co-treated with Vorinostat co-treated with dorsomorphin co-treated with 4-(5-benzo(1,3)dioxol-5-yl-4-pyridin-2-yl-1H-imidazol-2-yl)benzamide] results in increased expression of LRRC4C mRNA (PMID 27188386)
- [NOG protein co-treated with belinostat co-treated with dorsomorphin co-treated with 4-(5-benzo(1,3)dioxol-5-yl-4-pyridin-2-yl-1H-imidazol-2-yl)benzamide] results in decreased expression of LRRC55 mRNA (PMID 27188386)
- [NOG protein co-treated with entinostat co-treated with dorsomorphin co-treated with 4-(5-benzo(1,3)dioxol-5-yl-4-pyridin-2-yl-1H-imidazol-2-yl)benzamide] results in decreased expression of LRRC55 mRNA (PMID 27188386)
- [NOG protein co-treated with Panobinostat co-treated with dorsomorphin co-treated with 4-(5-benzo(1,3)dioxol-5-yl-4-pyridin-2-yl-1H-imidazol-2-yl)benzamide] results in decreased expression of LRRC55 mRNA (PMID 27188386)
- [NOG protein co-treated with p-Chloromercuribenzoic Acid co-treated with dorsomorphin co-treated with 4-(5-benzo(1,3)dioxol-5-yl-4-pyridin-2-yl-1H-imidazol-2-yl)benzamide] results in decreased expression of LRRC55 mRNA (PMID 27188386)
- [NOG protein co-treated with Phenylmercuric Acetate co-treated with dorsomorphin co-treated with 4-(5-benzo(1,3)dioxol-5-yl-4-pyridin-2-yl-1H-imidazol-2-yl)benzamide] results in decreased expression of LRRC55 mRNA (PMID 27188386)
- [NOG protein co-treated with Valproic Acid co-treated with dorsomorphin co-treated with 4-(5-benzo(1,3)dioxol-5-yl-4-pyridin-2-yl-1H-imidazol-2-yl)benzamide] results in decreased expression of LRRC55 mRNA (PMID 27188386)
- [NOG protein co-treated with Vorinostat co-treated with dorsomorphin co-treated with 4-(5-benzo(1,3)dioxol-5-yl-4-pyridin-2-yl-1H-imidazol-2-yl)benzamide] results in decreased expression of LRRC55 mRNA (PMID 27188386)
- [NOG protein co-treated with Phenylmercuric Acetate co-treated with dorsomorphin co-treated with 4-(5-benzo(1,3)dioxol-5-yl-4-pyridin-2-yl-1H-imidazol-2-yl)benzamide] results in increased expression of LRRC69 mRNA (PMID 27188386)
- [NOG protein co-treated with entinostat co-treated with dorsomorphin co-treated with 4-(5-benzo(1,3)dioxol-5-yl-4-pyridin-2-yl-1H-imidazol-2-yl)benzamide] results in decreased expression of LRRC8B mRNA (PMID 27188386)
- [NOG protein co-treated with Panobinostat co-treated with dorsomorphin co-treated with 4-(5-benzo(1,3)dioxol-5-yl-4-pyridin-2-yl-1H-imidazol-2-yl)benzamide] results in decreased expression of LRRC8B mRNA (PMID 27188386)
- [NOG protein co-treated with Phenylmercuric Acetate co-treated with dorsomorphin co-treated with 4-(5-benzo(1,3)dioxol-5-yl-4-pyridin-2-yl-1H-imidazol-2-yl)benzamide] results in decreased expression of LRRC8B mRNA (PMID 27188386)
- [NOG protein co-treated with trichostatin A co-treated with dorsomorphin co-treated with 4-(5-benzo(1,3)dioxol-5-yl-4-pyridin-2-yl-1H-imidazol-2-yl)benzamide] results in decreased expression of LRRC8B mRNA (PMID 27188386)
- [NOG protein co-treated with Valproic Acid co-treated with dorsomorphin co-treated with 4-(5-benzo(1,3)dioxol-5-yl-4-pyridin-2-yl-1H-imidazol-2-yl)benzamide] results in decreased expression of LRRC8B mRNA (PMID 27188386)
- [NOG protein co-treated with entinostat co-treated with dorsomorphin co-treated with 4-(5-benzo(1,3)dioxol-5-yl-4-pyridin-2-yl-1H-imidazol-2-yl)benzamide] results in decreased expression of LRRC8C mRNA (PMID 27188386)
- [NOG protein co-treated with Phenylmercuric Acetate co-treated with dorsomorphin co-treated with 4-(5-benzo(1,3)dioxol-5-yl-4-pyridin-2-yl-1H-imidazol-2-yl)benzamide] results in increased expression of LRRC8C mRNA (PMID 27188386)
- [NOG protein co-treated with trichostatin A co-treated with dorsomorphin co-treated with 4-(5-benzo(1,3)dioxol-5-yl-4-pyridin-2-yl-1H-imidazol-2-yl)benzamide] results in decreased expression of LRRC8C mRNA (PMID 27188386)
- [NOG protein co-treated with entinostat co-treated with dorsomorphin co-treated with 4-(5-benzo(1,3)dioxol-5-yl-4-pyridin-2-yl-1H-imidazol-2-yl)benzamide] results in increased expression of LRRC8E mRNA (PMID 27188386)
- [NOG protein co-treated with Panobinostat co-treated with dorsomorphin co-treated with 4-(5-benzo(1,3)dioxol-5-yl-4-pyridin-2-yl-1H-imidazol-2-yl)benzamide] results in increased expression of LRRC8E mRNA (PMID 27188386)
- [NOG protein co-treated with entinostat co-treated with dorsomorphin co-treated with 4-(5-benzo(1,3)dioxol-5-yl-4-pyridin-2-yl-1H-imidazol-2-yl)benzamide] results in increased expression of LRRFIP1 mRNA (PMID 27188386)
- [NOG protein co-treated with Panobinostat co-treated with dorsomorphin co-treated with 4-(5-benzo(1,3)dioxol-5-yl-4-pyridin-2-yl-1H-imidazol-2-yl)benzamide] results in increased expression of LRRFIP1 mRNA (PMID 27188386)
- [NOG protein co-treated with Phenylmercuric Acetate co-treated with dorsomorphin co-treated with 4-(5-benzo(1,3)dioxol-5-yl-4-pyridin-2-yl-1H-imidazol-2-yl)benzamide] results in increased expression of LRRFIP1 mRNA (PMID 27188386)
- [NOG protein co-treated with Valproic Acid co-treated with dorsomorphin co-treated with 4-(5-benzo(1,3)dioxol-5-yl-4-pyridin-2-yl-1H-imidazol-2-yl)benzamide] results in increased expression of LRRFIP1 mRNA (PMID 27188386)
- [NOG protein co-treated with entinostat co-treated with dorsomorphin co-treated with 4-(5-benzo(1,3)dioxol-5-yl-4-pyridin-2-yl-1H-imidazol-2-yl)benzamide] results in increased expression of LRRK1 mRNA (PMID 27188386)
- [NOG protein co-treated with Valproic Acid co-treated with dorsomorphin co-treated with 4-(5-benzo(1,3)dioxol-5-yl-4-pyridin-2-yl-1H-imidazol-2-yl)benzamide] results in increased expression of LRRK2 mRNA (PMID 27188386)
- [NOG protein co-treated with trichostatin A co-treated with dorsomorphin co-treated with 4-(5-benzo(1,3)dioxol-5-yl-4-pyridin-2-yl-1H-imidazol-2-yl)benzamide] results in decreased expression of LRRN1 mRNA (PMID 27188386)
- [NOG protein co-treated with belinostat co-treated with dorsomorphin co-treated with 4-(5-benzo(1,3)dioxol-5-yl-4-pyridin-2-yl-1H-imidazol-2-yl)benzamide] results in increased expression of LRRN3 mRNA (PMID 27188386)
- [NOG protein co-treated with entinostat co-treated with dorsomorphin co-treated with 4-(5-benzo(1,3)dioxol-5-yl-4-pyridin-2-yl-1H-imidazol-2-yl)benzamide] results in increased expression of LRRN3 mRNA (PMID 27188386)
- [NOG protein co-treated with methylmercuric chloride co-treated with dorsomorphin co-treated with 4-(5-benzo(1,3)dioxol-5-yl-4-pyridin-2-yl-1H-imidazol-2-yl)benzamide] results in increased expression of LRRN3 mRNA (PMID 27188386)
- [NOG protein co-treated with Panobinostat co-treated with dorsomorphin co-treated with 4-(5-benzo(1,3)dioxol-5-yl-4-pyridin-2-yl-1H-imidazol-2-yl)benzamide] results in increased expression of LRRN3 mRNA (PMID 27188386)
- [NOG protein co-treated with Phenylmercuric Acetate co-treated with dorsomorphin co-treated with 4-(5-benzo(1,3)dioxol-5-yl-4-pyridin-2-yl-1H-imidazol-2-yl)benzamide] results in increased expression of LRRN3 mRNA (PMID 27188386)
- [NOG protein co-treated with trichostatin A co-treated with dorsomorphin co-treated with 4-(5-benzo(1,3)dioxol-5-yl-4-pyridin-2-yl-1H-imidazol-2-yl)benzamide] results in increased expression of LRRN3 mRNA (PMID 27188386)
- [NOG protein co-treated with Valproic Acid co-treated with dorsomorphin co-treated with 4-(5-benzo(1,3)dioxol-5-yl-4-pyridin-2-yl-1H-imidazol-2-yl)benzamide] results in increased expression of LRRN3 mRNA (PMID 27188386)
- [NOG protein co-treated with Vorinostat co-treated with dorsomorphin co-treated with 4-(5-benzo(1,3)dioxol-5-yl-4-pyridin-2-yl-1H-imidazol-2-yl)benzamide] results in increased expression of LRRN3 mRNA (PMID 27188386)
- [NOG protein co-treated with Panobinostat co-treated with dorsomorphin co-treated with 4-(5-benzo(1,3)dioxol-5-yl-4-pyridin-2-yl-1H-imidazol-2-yl)benzamide] results in increased expression of LRRN4 mRNA (PMID 27188386)
- [NOG protein co-treated with Valproic Acid co-treated with dorsomorphin co-treated with 4-(5-benzo(1,3)dioxol-5-yl-4-pyridin-2-yl-1H-imidazol-2-yl)benzamide] results in increased expression of LRRN4 mRNA (PMID 27188386)
- [NOG protein co-treated with belinostat co-treated with dorsomorphin co-treated with 4-(5-benzo(1,3)dioxol-5-yl-4-pyridin-2-yl-1H-imidazol-2-yl)benzamide] results in increased expression of LRRTM1 mRNA (PMID 27188386)
- [NOG protein co-treated with Panobinostat co-treated with dorsomorphin co-treated with 4-(5-benzo(1,3)dioxol-5-yl-4-pyridin-2-yl-1H-imidazol-2-yl)benzamide] results in increased expression of LRRTM1 mRNA (PMID 27188386)
- [NOG protein co-treated with Vorinostat co-treated with dorsomorphin co-treated with 4-(5-benzo(1,3)dioxol-5-yl-4-pyridin-2-yl-1H-imidazol-2-yl)benzamide] results in increased expression of LRRTM1 mRNA (PMID 27188386)
- [NOG protein co-treated with p-Chloromercuribenzoic Acid co-treated with dorsomorphin co-treated with 4-(5-benzo(1,3)dioxol-5-yl-4-pyridin-2-yl-1H-imidazol-2-yl)benzamide] results in decreased expression of LRRTM4 mRNA (PMID 27188386)
- [NOG protein co-treated with Phenylmercuric Acetate co-treated with dorsomorphin co-treated with 4-(5-benzo(1,3)dioxol-5-yl-4-pyridin-2-yl-1H-imidazol-2-yl)benzamide] results in decreased expression of LRRTM4 mRNA (PMID 27188386)
